Organism: Brucella suis (strain ATCC 23445 / NCTC 10510)

Sub-pathway: lipid IV(A) from (3R)-3-hydroxytetradecanoyl-[acyl-carrier-protein] and UDP-N-acetyl-alpha-D-glucosamine
Step 1 of 6: Acyl-[acyl-carrier-protein]--UDP-N-acetylglucosamine O-acyltransferase, gene lpxA (BSUIS_A1199), UniProt B0CGU9, EC 2.3.1.129
  a (3R)-hydroxyacyl-[ACP] + UDP-N-acetyl-alpha-D-glucosamine = a UDP-3-O-[(3R)-3-hydroxyacyl]-N-acetyl-alpha-D-glucosamine + holo-[ACP] [RHEA:67812]
  Location: Cytoplasm
  Function: Involved in the biosynthesis of lipid A, a phosphorylated glycolipid that anchors the lipopolysaccharide to the outer membrane of the cell.
  Evidence for the pathway: by sequence model
Step 2 of 6: UDP-3-O-acyl-N-acetylglucosamine deacetylase, gene lpxC (BSUIS_A1475), UniProt B0CHL2, EC 3.5.1.108
  a UDP-3-O-[(3R)-3-hydroxyacyl]-N-acetyl-alpha-D-glucosamine + H2O = a UDP-3-O-[(3R)-3-hydroxyacyl]-alpha-D-glucosamine + acetate [RHEA:67816]
  Cofactors: Zn(2+)
  Function: Catalyzes the hydrolysis of UDP-3-O-myristoyl-N-acetylglucosamine to form UDP-3-O-myristoylglucosamine and acetate, the committed step in lipid A biosynthesis.
  Evidence for the pathway: by sequence model
Step 6 of 6: Tetraacyldisaccharide 4'-kinase, gene lpxK (BSUIS_B0220), UniProt A9WXS0, EC 2.7.1.130
  a lipid A disaccharide + ATP = a lipid IVA + ADP + H(+) [RHEA:67840]
  Evidence for the pathway: by sequence model

Pathway: lipid IV(A) biosynthesis (glycolipid biosynthesis) in Brucella suis (strain ATCC 23445 / NCTC 10510).
